Reaction: H2O + 2-Naphthyl methylphosphonate <-> beta-Naphthol + Methyl phosphonate (SABIO-RK)

Bos taurus: phosphodiesterase I (EC 3.1.4.1), ENPP3 (P15396). Source: Enzymic hydrolysis of phosphonate esters. Reaction mechanism of intestinal 5'-nucleotide phosphodiesterase (PMID 191060).
  2-Naphthyl methylphosphonate + H2O => beta-Naphthol + Methyl phosphonate; tissue intestine; rate law Ping Pong Bi Bi; pH 8, 30 °C; Km(2-Naphthyl methylphosphonate) 0.12 M, Vmax 0.01383 mol s^-1 g^-1